Ectoine degradation (PW251388)

Organism: Serratia sp. FS14
Category: Metabolic

Description
Ectoine degradation utilizes ectoine, which is produced by bacteria to combat osmotic stress. Ectoine is catabolized in a sequence of enzymatic reactions to produce L-Aspartate or intermediates for Lysine production. The first step involves ectoine hydrolysis to N(alpha)-Acetyl-L-2,4-diaminobutyrate by ectoine hydrolase. N(alpha)-Acetyl-L-2,4-diaminobutyrate is then further degraded, resulting in intermediates that enter primary metabolic pathways for energy generation and biosynthesis of products such as amino acids.

Compounds and other labels in the diagram
ABC Transporter; Acetic acid; Ectoine; Hydrogen Ion; L-2,4-diaminobutyric acid; L-Aspartic acid; L-Glutamic acid; NAD; NADH; Oxoglutaric acid; Protein; Water

References
PMID 32353000